Amprolium
Homo sapiens, Comparative Toxicogenomics Database, MeSH D000670

Interactions in context:
- Amprolium inhibits the reaction [SLC19A3 protein results in increased uptake of Metformin] (PMID 26528626)
- Amprolium inhibits the reaction [SLC19A3 protein results in increased uptake of Thiamine] (PMID 26528626)
